mTORC1 Regulation of Autophagy
The Role of Mammalian Target of Rapamycin (mTOR) and Adenosine Monophosphate-Activated Protein Kinase (AMPK) Signaling in Skeletal Muscle Hypertrophy: A Literature Review With Implications for Health and Disease. Alexander Muacevic, et al. Cureus. 2025 Nov 3;17(11). PMC12675965, F3

mTORC1 acts as a central negative regulator of autophagy, suppressing lysosomal-dependent degradation and recycling pathways. It directly phosphorylates ULK1 and ATG13, preventing autophagosome initiation. mTORC1 also phosphorylates UVRAG, thereby impairing autophagosome maturation. In addition, by inhibiting the nuclear translocation of transcription factors TFEB and TFE3, mTORC1 blocks the expression of lysosomal biogenesis genes, ultimately disrupting lysosome formation and reducing the cell’s degradative capacity.Image credits: Figure created by the author using information from [1,3,9,10]

Possible Homo sapiens genes, matched automatically to the figure's text: ULK1, ATG13, UVRAG, TFEB, TFE3
